Pathway figure: Integration of transcriptomic and transgenic analyses reveals the involvement of the SA response pathway in the defense of chrysanthemum against the necrotrophic fungus Alternaria sp.
Paper: The integration of transcriptomic and transgenic analyses reveals the involvement of the SA response pathway in the defense of chrysanthemum against the necrotrophic fungus Alternaria sp. Xiting Zhao, et al. Hortic Res. 2020;7:80. PMC7261770, F8
Text mining of the figure suggests these Homo sapiens genes: MAP3K1, CERKL, BAK1, SERPINB6, LOX, MAP2K5, MAP2K6, MAPK3, MAK, MAPK6, NPR1, TAC1, ADAMTS2, ZNF346

Caption: A dotted line represents an unknown to be studied, a solid green line represents the information found by the RNA-Seq, and a solid rose red line represents the information verified by experiments in this work
